DVU2802 regulon
Desulfovibrio desulfuricans subsp. desulfuricans str. ATCC 27774, RegPrecise 3

Regulator family: GntR/Others
Regulator locus tag: Ddes_1719
Regulog: DVU2802 - Desulfovibrionales
Regulator type: Transcription factor
Size: 5 genes in 1 operons
Method: comparative genomics reconstruction; positions are relative to the first gene's start codon

Regulated operons:
Operon Ddes_1719-Ddes_1720-Ddes_1721-Ddes_1722-Ddes_1723
  Site: CTTTGGTATGACCAGAA at -142 (score 5.5)
  Ddes_1719: Transcriptional regulator, GntR family
  Ddes_1720: hypothetical protein
  Ddes_1721: membrane protein, putative
  Ddes_1722: Metal-dependent hydrolases of the beta-lactamase superfamily II
  Ddes_1723: cobalamin synthesis protein/P47K family
